Pathway figure: Death receptor signaling and its interdigitation with the mitochondrial pathway of apoptosis
Paper: Hepatocyte Death: A Clear and Present Danger. HARMEET MALHI, et al. Physiol Rev. ;90(3):1165-1194. PMC2943859, F5
Text mining of the figure suggests these Homo sapiens genes: FADD, BID, XIAP

Caption: Death receptor signaling and its interdigitation with the mitochondrial pathway of apoptosis. Ligation of a death receptor by its ligand results in the recruitment of pro-caspases 8 and 10 to a receptor complex via homotypic interactions with FADD (or the other adaptor protein TRADD). Within this complex, caspases 8 and 10 undergo auto-activation. Active caspase 8/10 can directly activate caspase 3, an executioner caspase (type I cells), or cleave Bid, a BH3-only member of the Bcl-2 family, to generate truncated Bid (tBid) which in turn induces mitochondrial dysfunction (type II cells). X-linked inhibitor of apoptosis (XIAP) determines which pathway results in cell death. In hepatocytes, activation of the mitochondrial pathway is necessary to overcome resistance by XIAP.
